# AP3 regulon

Organism: Arabidopsis thaliana
Source: AGRIS AtRegNet

Activated targets (3):
- SUP (AT3G23130), C2H2 and C2HC zinc fingers superfamily protein: direct
- AP3 (AT3G54340), K-box region and MADS-box transcription factor family protein: direct
- NAP (AT1G69490), NAC-like, activated by AP3/PI: direct

Repressed targets (1):
- AP1 (AT1G69120), K-box region and MADS-box transcription factor family protein: direct

Regulator gene: AT3G54340, K-box region and MADS-box transcription factor family protein
